methane oxidation to methanol II

Organisms with evidence: Methylococcus capsulatus str. Bath
Source: MetaCyc

Steps:
1. methane + an electron-transfer quinol + oxygen => methanol + an electron-transfer quinone + H2O (EC 1.14.18.3; RXN-12219)
   enzyme: methane monooxygenase [Methylococcus capsulatus], encoded by pmoC (P97047) + pmoB (MCA1796) + pmoA (MCA1797); cofactors: Cu+

Genes (3): pmoC, pmoB, pmoA

Identifier: PWY-6742
Synonyms: methanotrophy
Pathway class: methane oxidation to methanol
Expected taxonomic range: Bacteria
